Reactions and enzymes of one metabolic pathway (part 3 of 3)
101. xanthine + NAD+ + H2O = urate + NADH + H+
   enzyme: xanthine dehydrogenase (EC 1.17.1.4) [Homo sapiens XDH; Mus musculus Xdh; Escherichia coli K-12 xdhA, xdhB; Arabidopsis thaliana XDH1, XDH2; Bacillus subtilis subsp. subtilis str. 168 pucA, pucC, pucD, pucE]; xanthine oxidase (EC 1.17.3.2) [Homo sapiens XDH; Mus musculus Xdh]
   note: natural substrates
   ids: KEGG R02103; MetaCyc RXN0-901; SABIO-RK 196; BRENDA BR48027
102. xanthine + H2O + O2 = urate + H2O2
   enzyme: xanthine oxidase (EC 1.17.3.2) [Homo sapiens XDH; Mus musculus Xdh]; aldehyde oxidase (EC 1.2.3.1) [Homo sapiens AOX1; Mus musculus Aox1, Aox2, Aox3, Aox4; Arabidopsis thaliana AAO4, GLOX1]
   note: natural substrates
   ids: KEGG R02107; MetaCyc XANTHINE-OXIDASE-RXN; SABIO-RK 192; BRENDA BR48028
103. Xanthine + H2O <=> 5-Ureido-4-imidazole carboxylate
   enzyme:  (EC 3.5.2); no enzyme assigned
   note: natural substrates
   ids: KEGG R02141; MetaCyc R127-RXN
104. xanthosine + H2O = D-ribose + xanthine
   enzyme: purine nucleosidase (EC 3.2.2.1) [Arabidopsis thaliana NSH3]; inosine nucleosidase (EC 3.2.2.2) [Arabidopsis thaliana NSH3, URH1, URH2]; uridine nucleosidase (EC 3.2.2.3) [Saccharomyces cerevisiae S288C URH1; Arabidopsis thaliana URH1, URH2]; ribosylpyrimidine nucleosidase (EC 3.2.2.8) [Escherichia coli K-12 rihB]
   note: natural substrates
   ids: KEGG R02143; MetaCyc RXN0-363; BRENDA BS214506
105. xanthosine + phosphate = alpha-D-ribose 1-phosphate + xanthine
   enzyme: purine-nucleoside phosphorylase (EC 2.4.2.1) [Homo sapiens LACC1, PNP; Mus musculus Lacc1, Pnp; Saccharomyces cerevisiae S288C PNP1; Escherichia coli K-12 deoD, pgeF, ppnP, xapA; Bacillus subtilis subsp. subtilis str. 168 deoD, pgeF, punA]
   note: natural substrates
   ids: KEGG R02297; MetaCyc XANTHOSINEPHOSPHORY-RXN; BRENDA BS323174
106. hypoxanthine + NAD+ + H2O = xanthine + NADH + H+
   enzyme: xanthine dehydrogenase (EC 1.17.1.4) [Homo sapiens XDH; Mus musculus Xdh; Escherichia coli K-12 xdhA, xdhB; Arabidopsis thaliana XDH1, XDH2; Bacillus subtilis subsp. subtilis str. 168 pucA, pucC, pucD, pucE]; xanthine oxidase (EC 1.17.3.2) [Homo sapiens XDH; Mus musculus Xdh]
   note: natural substrates
   ids: KEGG R01768; MetaCyc RXN-7682; SABIO-RK 323; BRENDA BS359314
107. hypoxanthine + O2 + H2O = xanthine + H2O2
   enzyme: xanthine dehydrogenase (EC 1.17.1.4) [Homo sapiens XDH; Mus musculus Xdh; Escherichia coli K-12 xdhA, xdhB; Arabidopsis thaliana XDH1, XDH2; Bacillus subtilis subsp. subtilis str. 168 pucA, pucC, pucD, pucE]; xanthine oxidase (EC 1.17.3.2) [Homo sapiens XDH; Mus musculus Xdh]; aldehyde oxidase (EC 1.2.3.1) [Homo sapiens AOX1; Mus musculus Aox1, Aox2, Aox3, Aox4; Arabidopsis thaliana AAO4, GLOX1]
   note: natural substrates
   ids: KEGG R01769; BRENDA BS258274
108. 5-hydroxy-2-oxo-4-ureido-2,5-dihydro-1H-imidazole-5-carboxylate = (S)-allantoin + CO2
   enzyme: 2-oxo-4-hydroxy-4-carboxy-5-ureidoimidazoline decarboxylase (EC 4.1.1.97) [Homo sapiens URAD; Mus musculus Urad; Arabidopsis thaliana TTL; Bacillus subtilis subsp. subtilis str. 168 pucL]
   note: natural substrates
   ids: KEGG R06604; BRENDA BR50998
109. 5-Hydroxy-2-oxo-4-ureido-2,5-dihydro-1H-imidazole-5-carboxylate + H+ <=> (R)(-)-Allantoin + CO2
   enzyme: no enzyme assigned
   note: unclear reaction; natural substrates
   ids: KEGG R06605
110. 5-Ureido-4-imidazole carboxylate + H2O <=> 5-Amino-4-imidazole carboxylate + Ammonia + CO2
   enzyme:  (EC 3.5.1);  (EC 3.5.3)
   note: natural substrates
   ids: KEGG R04857; MetaCyc R128-RXN
111. (S)-allantoin + H2O = allantoate
   enzyme: allantoinase (EC 3.5.2.5) [Saccharomyces cerevisiae S288C DAL1; Escherichia coli K-12 allB; Arabidopsis thaliana ALN; Bacillus subtilis subsp. subtilis str. 168 allB]
   note: natural substrates
   ids: KEGG R02425; MetaCyc ALLANTOINASE-RXN; SABIO-RK 2360; BRENDA BR26107
112. allantoate + H2O = (S)-ureidoglycolate + urea
   enzyme: allantoicase (EC 3.5.3.4) [Saccharomyces cerevisiae S288C DAL2]
   note: natural substrates
   ids: KEGG R02422; MetaCyc ALLANTOICASE-RXN; SABIO-RK 219; BRENDA BR19262,BS381376
113. allantoate + H2O = (S)-ureidoglycine + NH3 + CO2
   enzyme: allantoate deiminase (EC 3.5.3.9) [Escherichia coli K-12 allC; Arabidopsis thaliana AAH; Bacillus subtilis subsp. subtilis str. 168 pucF]
   note: natural substrates
   ids: KEGG R02423; MetaCyc ALLANTOATE-DEIMINASE-RXN; BRENDA BR26110
114. AMP + H2O = D-ribose 5-phosphate + adenine
   enzyme: purine nucleosidase (EC 3.2.2.1) [Arabidopsis thaliana NSH3]; AMP nucleosidase (EC 3.2.2.4) [Escherichia coli K-12 amn, ppnN]
   note: natural substrates
   ids: KEGG R00182; MetaCyc AMP-NUCLEOSID-RXN; BRENDA BR19230
115. AMP + H2O = IMP + NH3
   enzyme: adenosine-phosphate deaminase (EC 3.5.4.17); adenosine deaminase (EC 3.5.4.4) [Homo sapiens ADA2, ADA, LACC1; Mus musculus Ada, Lacc1; Escherichia coli K-12 add, pgeF]; AMP deaminase (EC 3.5.4.6) [Homo sapiens AMPD1, AMPD2, AMPD3; Mus musculus Ampd1, Ampd2, Ampd3; Saccharomyces cerevisiae S288C AMD1; Arabidopsis thaliana AMPD]; ADP deaminase (EC 3.5.4.7)
   note: natural substrates
   ids: KEGG R00181; MetaCyc AMP-DEAMINASE-RXN; SABIO-RK 135; BRENDA BR22743
116. ATP + H2O = ADP + phosphate
   enzyme:  (EC 3.6.1); nucleoside-triphosphate phosphatase (EC 3.6.1.15) [Homo sapiens SMPDL3A, DDX20, ENTPD4, ENTPD7, NTPCR; Mus musculus Smpdl3a, Ddx20, Entpd4, Entpd7, Ntpcr; Bacillus subtilis subsp. subtilis str. 168 ygaC]; adenosinetriphosphatase (EC 3.6.1.3); apyrase (EC 3.6.1.5) [Homo sapiens ENTPD1, ENTPD2, ENTPD3, ENTPD8; Mus musculus Entpd1, Entpd2, Entpd3, Entpd8; Saccharomyces cerevisiae S288C YND1; Arabidopsis thaliana APY1, APY2, APY3, APY4, APY5, APY6, APY7]; ATP diphosphatase (EC 3.6.1.8) [Escherichia coli K-12 mazG]; adenylylsulfatase (EC 3.6.2.1) [Homo sapiens FHIT; Mus musculus Fhit; Arabidopsis thaliana FHIT, HINT1, HINT3, HINT4]; non-chaperonin molecular chaperone ATPase (EC 3.6.4.10) [Homo sapiens AFG2A, AFG2B, HSPA5, CLPX, HSP90AA1, HSPA8, HSPA9, LONP1; Mus musculus Afg2a, Afg2b, Hspa5, Clpx, Hsp90aa1, Hspa8, Hspa9, Lonp1; Saccharomyces cerevisiae S288C AFG2, KAR2, SSC1, SSQ1, SSB1, SSB2]; DNA helicase (EC 3.6.4.12) [Homo sapiens DHX36, ERCC6L, G3BP1, MCM2, MCM3, MCM4, MCM5, MCM6, MCM7, NAV2, RUVBL1, RUVBL2; Mus musculus Ercc6l, G3bp1, Mcm2, Mcm3, Mcm4, Mcm5, Mcm6, Mcm7, Nav2, Ruvbl1, Ruvbl2; Saccharomyces cerevisiae S288C YKU70, YKU80, MCM2, MCM3, MCM4, MCM5, MCM6, MCM7, RVB1, RVB2, STH1; Arabidopsis thaliana At2g47680, CHR12, CHR23, HVT1, KU70, KU80, MCM2, MCM3, MCM4, MCM5, MCM6, MCM7]; RNA helicase (EC 3.6.4.13) [Homo sapiens AQR, DDX19A, DDX19B, DDX10, DDX17, DDX18, DDX1, DDX20, DDX21, DDX23, DDX24, DDX25; Mus musculus Aqr, Ddx19a, Ddx10, Ddx17, Ddx18, Ddx1, Ddx20, Ddx21, Ddx24, Ddx25, Ddx27, Ddx28; Saccharomyces cerevisiae S288C SLH1, BRR2, DBP10, DBP1, DBP2, DBP3, HCA4, DBP5, DBP6, DBP7, DBP8, DBP9; Escherichia coli K-12 dbpA, deaD, hrpA, hrpB, rhlB, rhlE, srmB; Arabidopsis thaliana At2g47680, At3g62310, At1g27900, At3g26560, MEE29, At4g16680, At4g18465, At4g01020, At5g10370, FAS4, At2g35920, At1g48650; Bacillus subtilis subsp. subtilis str. 168 cshA, cshB, dbpA, yfmL]; vesicle-fusing ATPase (EC 3.6.4.6) [Homo sapiens NSF, VCP, VPS4A, VPS4B; Mus musculus Nsf, Vcp, Vps4a, Vps4b; Saccharomyces cerevisiae S288C CDC48; Arabidopsis thaliana NSF, SKD1]; peroxisome-assembly ATPase (EC 3.6.4.7); kinesin K16 (EC 3.6.4.B1); chaperonin ATPase (protein-folding, protecting from aggregation, protein stabilizing) (EC 3.6.4.B10); chromosome segregation protein SegA (EC 3.6.4.B11); presynaptic-filament-stabilizing ATPase (EC 3.6.4.B4); archaeal flagellar ATPase (EC 3.6.4.B6); RadA recombinase (EC 3.6.4.B7); clamp-loader complex (EC 3.6.4.B8); Rad54 translocase (EC 3.6.4.B9); microtubule-severing ATPase (EC 5.6.1.1) [Homo sapiens KATNAL1, KATNAL2, KATNA1, SPAST; Mus musculus Katnal1, Katnal2, Katna1, Spast; Saccharomyces cerevisiae S288C SAP1, YTA6; Arabidopsis thaliana AAA1]; chaperonin ATPase (EC 5.6.1.7) [Homo sapiens HSPD1; Mus musculus Hspd1; Escherichia coli K-12 groEL; Bacillus subtilis subsp. subtilis str. 168 groEL]; myosin ATPase (EC 5.6.1.8); magnesium chelatase (EC 6.6.1.1) [Arabidopsis thaliana CHLD, CHLH, CHLI1, CHLI2]; P-type H+-exporting transporter (EC 7.1.2.1) [Saccharomyces cerevisiae S288C PMA1, PMA2; Arabidopsis thaliana AHA10, AHA11, AHA1, AHA2, AHA3, AHA4, AHA5, AHA6, AHA7, AHA8, AHA9]; H+-transporting two-sector ATPase (EC 7.1.2.2) [Homo sapiens ATP5F1B, ATP6V1A; Mus musculus Atp5f1b, Atp6v1a; Saccharomyces cerevisiae S288C ATP2, VMA1; Escherichia coli K-12 atpA, atpD, fliI; Arabidopsis thaliana atpA, At5g08670, At5g08690, At5g08680, atpB, VHA-A, YMF19; Bacillus subtilis subsp. subtilis str. 168 atpA, atpD, fliI]; Na+-transporting two-sector ATPase (EC 7.2.2.1); P-type phospholipid transporter (EC 7.6.2.1) [Homo sapiens ABCA1, ABCA3, ABCA4, ABCA7, ABCA12, ATP10A, ATP10B, ATP10D, ATP11A, ATP11B, ATP11C, ATP8A1; Mus musculus Abca1, Abca3, Abca4, Abca12, Atp10a, Atp10b, Atp10d, Atp11a, Atp11b, Atp11c, Atp8a1, Atp8a2; Saccharomyces cerevisiae S288C DRS2, DNF2, DNF1, NEO1, DNF3; Arabidopsis thaliana ALA10, ALA11, ALA12, ALA1, ALA2, ALA3, ALA4, ALA5, ALA6, ALA7, ALA8, ALA9]; ABC-type xenobiotic transporter (EC 7.6.2.2) [Homo sapiens ABCA3, ABCB5, ABCG2, ABCB1, ABCC1, ABCC2, ABCC3, ABCC4, ABCC5, ABCC10, ABCC11, RALBP1; Mus musculus Abca3, Abcb5, Abcg2, Abcb1a, Abcb1b, Abcc1, Abcc2, Abcc3, Abcc4, Abcc5, Abcc10, Ralbp1; Escherichia coli K-12 mdlA, mdlB; Arabidopsis thaliana ABCC10, ABCC11, ABCC12, ABCC13, ABCC14, ABCC15, ABCC1, ABCC2, ABCC3, ABCC4, ABCC5, ABCC6]; tRNAMet cytidine acetyltransferase (EC 2.3.1.193) [Escherichia coli K-12 tmcA]; hexokinase (EC 2.7.1.1) [Homo sapiens HKDC1, HK1, HK2, HK3, GCK; Mus musculus Hkdc1, Hk1, Hk2, Hk3, Gck; Saccharomyces cerevisiae S288C HXK1, HXK2; Arabidopsis thaliana HXK1, HXK2, HXK3, At3g20040, At1g47840, At4g37840]; glucokinase (EC 2.7.1.2) [Saccharomyces cerevisiae S288C EMI2, GLK1; Escherichia coli K-12 glk; Bacillus subtilis subsp. subtilis str. 168 glcK]; mitogen-activated protein kinase (EC 2.7.11.24) [Homo sapiens MAPK1, MAPK3, MAPK4, MAPK6, MAPK7, MAPK8, MAPK9, MAPK10, MAPK11, MAPK12, MAPK13, MAPK14; Mus musculus Mapk1, Mapk3, Mapk4, Mapk6, Mapk7, Mapk8, Mapk9, Mapk10, Mapk11, Mapk12, Mapk13, Mapk14; Saccharomyces cerevisiae S288C FUS3, HOG1, KSS1, SLT2, SMK1; Arabidopsis thaliana MEKK2, MPK10, MPK11, MPK12, MPK13, MPK14, MPK15, MPK16, MPK17, MPK18, MPK19, MPK1]; alkaline phosphatase (EC 3.1.3.1) [Homo sapiens ALPP, ALPI, ALPG, ALPL; Mus musculus Iap, Alpg, Alpl; Saccharomyces cerevisiae S288C PHO8; Escherichia coli K-12 phoA; Bacillus subtilis subsp. subtilis str. 168 phoB, phoA, phoD]; acid phosphatase (EC 3.1.3.2) [Homo sapiens ACP7, ACP5, ACP1, ACP2, ACP3; Mus musculus Acp7, Acp5, Acp1, Acp2, Acp3; Saccharomyces cerevisiae S288C PHO3, PHO5, PHO11, PHO12, DIA3, LTP1; Escherichia coli K-12 aphA; Arabidopsis thaliana PAP10, PAP11, PAP12, PAP13, PAP15, PAP17, PAP18, PAP19, PAP20, PAP21, PAP22, PAP23]; N-acylneuraminate-9-phosphatase (EC 3.1.3.29) [Homo sapiens NANP; Mus musculus Nanp]; 5'-nucleotidase (EC 3.1.3.5) [Homo sapiens NT5C1A, NT5C1B, NT5C3A, NT5C3B, NT5C2, NT5E, ACP3; Mus musculus Nt5c1a, Nt5c1b, Nt5c3a, Nt5c3b, Nt5c2, Nt5e, Acp3; Saccharomyces cerevisiae S288C SMN1; Escherichia coli K-12 nagD, surE, ushA, yjjG, yrfG; Bacillus subtilis subsp. subtilis str. 168 yfkN, suhB, yutF]; Endopeptidase La (EC 3.4.21.53) [Homo sapiens LONP1, LONP2; Mus musculus Lonp1, Lonp2; Saccharomyces cerevisiae S288C PIM1; Escherichia coli K-12 lon; Arabidopsis thaliana LON1, LON3, LON4, LON2; Bacillus subtilis subsp. subtilis str. 168 lon1, lon2, prkA]
   note: natural substrates
   ids: KEGG R00086; MetaCyc 3.6.3.6-RXN,ATPASE-RXN,ATPSYN-RXN; SABIO-RK 75; BRENDA BR22769
117. GDP + H2O = GMP + phosphate
   enzyme: acid phosphatase (EC 3.1.3.2) [Homo sapiens ACP7, ACP5, ACP1, ACP2, ACP3; Mus musculus Acp7, Acp5, Acp1, Acp2, Acp3; Saccharomyces cerevisiae S288C PHO3, PHO5, PHO11, PHO12, DIA3, LTP1; Escherichia coli K-12 aphA; Arabidopsis thaliana PAP10, PAP11, PAP12, PAP13, PAP15, PAP17, PAP18, PAP19, PAP20, PAP21, PAP22, PAP23]; guanosine-diphosphatase (EC 3.6.1.42) [Homo sapiens ENTPD4; Mus musculus Entpd4; Saccharomyces cerevisiae S288C GDA1]; apyrase (EC 3.6.1.5) [Homo sapiens ENTPD1, ENTPD2, ENTPD3, ENTPD8; Mus musculus Entpd1, Entpd2, Entpd3, Entpd8; Saccharomyces cerevisiae S288C YND1; Arabidopsis thaliana APY1, APY2, APY3, APY4, APY5, APY6, APY7]; 8-oxo-dGTP diphosphatase (EC 3.6.1.55) [Escherichia coli K-12 mutT; Arabidopsis thaliana NUDT1; Bacillus subtilis subsp. subtilis str. 168 mutT, ytkD]; nucleoside diphosphate phosphatase (EC 3.6.1.6) [Homo sapiens CANT1, ENTPD4, ENTPD5, ENTPD6; Mus musculus Cant1, Entpd4, Entpd5, Entpd6; Bacillus subtilis subsp. subtilis str. 168 ygaC]
   note: natural substrates
   ids: KEGG R00328; MetaCyc GUANOSINE-DIPHOSPHATASE-RXN; SABIO-RK 339; BRENDA BR22773
118. ATP + H2O = AMP + diphosphate
   enzyme: ATP diphosphatase (EC 3.6.1.8) [Escherichia coli K-12 mazG]; nucleotide diphosphatase (EC 3.6.1.9) [Homo sapiens ASMTL, ENPP1, ENPP3, NUDT15; Mus musculus Enpp1, Enpp3, Nudt15; Saccharomyces cerevisiae S288C NPP1, NPP2, YOR111W; Escherichia coli K-12 yhdE, nudI; Bacillus subtilis subsp. subtilis str. 168 maf]; tyrosine-tRNA ligase (EC 6.1.1.1) [Homo sapiens YARS1, YARS2; Mus musculus Yars1, Yars2; Saccharomyces cerevisiae S288C TYS1, MSY1; Escherichia coli K-12 tyrS; Arabidopsis thaliana At2g33840, At1g28350, EMB2768; Bacillus subtilis subsp. subtilis str. 168 tyrS1, tyrS2]; phosphodiesterase I (EC 3.1.4.1) [Homo sapiens ENPP1, ENPP3, FAN1; Mus musculus Enpp1, Enpp3, Fan1; Saccharomyces cerevisiae S288C NPP1, NPP2; Arabidopsis thaliana FAN1]
   note: natural substrates
   ids: KEGG R00087; MetaCyc ATP-PYROPHOSPHATASE-RXN; SABIO-RK 245; BRENDA BR22781
119. P1,P4-bis(5'-adenosyl) tetraphosphate + H2O = 2 ADP
   enzyme: bis(5'-nucleosyl)-tetraphosphatase (symmetrical) (EC 3.6.1.41) [Escherichia coli K-12 apaH; Bacillus subtilis subsp. subtilis str. 168 yqeK]
   note: natural substrates
   ids: KEGG R00125; MetaCyc 3.6.1.41-RXN; BRENDA BR26123
120. 3'-phosphoadenylyl sulfate + H2O = adenosine 3',5'-bisphosphate + sulfate
   enzyme: phosphoadenylylsulfatase (EC 3.6.2.2)
   note: natural substrates
   ids: KEGG R00507; MetaCyc PHOSPHOADENYLYLSULFATASE-RXN; BRENDA BR29533
121. ATP = 3',5'-cyclic AMP + diphosphate
   enzyme: adenylate cyclase (EC 4.6.1.1) [Homo sapiens ADCY1, ADCY2, ADCY3, ADCY4, ADCY5, ADCY6, ADCY7, ADCY8, ADCY9, ADCY10; Mus musculus P83855, Adcy1, Adcy2, Adcy3, Adcy4, Adcy5, Adcy6, Adcy7, Adcy8, Adcy9, Adcy10; Saccharomyces cerevisiae S288C CYR1; Escherichia coli K-12 cyaA]; guanylate cyclase (EC 4.6.1.2) [Homo sapiens NPR1, NPR2, GUCY1A1, GUCY1A2, GUCY1B1, GUCY1B2, GUCY2C, GUCY2D, GUCY2F; Mus musculus Npr1, Npr2, Gucy1a1, Gucy1a2, Gucy1b1, Gucy1b2, Gucy2c, Gucy2d, Gucy2e, Gucy2f, Gucy2g; Arabidopsis thaliana GC1, PSKR1]
   note: natural substrates
   ids: KEGG R00089; MetaCyc ADENYLATECYC-RXN; SABIO-RK 101; BRENDA BR3450
122. GTP = 3',5'-cyclic GMP + diphosphate
   enzyme: adenylate cyclase (EC 4.6.1.1) [Homo sapiens ADCY1, ADCY2, ADCY3, ADCY4, ADCY5, ADCY6, ADCY7, ADCY8, ADCY9, ADCY10; Mus musculus P83855, Adcy1, Adcy2, Adcy3, Adcy4, Adcy5, Adcy6, Adcy7, Adcy8, Adcy9, Adcy10; Saccharomyces cerevisiae S288C CYR1; Escherichia coli K-12 cyaA]; guanylate cyclase (EC 4.6.1.2) [Homo sapiens NPR1, NPR2, GUCY1A1, GUCY1A2, GUCY1B1, GUCY1B2, GUCY2C, GUCY2D, GUCY2F; Mus musculus Npr1, Npr2, Gucy1a1, Gucy1a2, Gucy1b1, Gucy1b2, Gucy2c, Gucy2d, Gucy2e, Gucy2f, Gucy2g; Arabidopsis thaliana GC1, PSKR1]
   note: natural substrates
   ids: KEGG R00434; MetaCyc GUANYLCYC-RXN; SABIO-RK 294; BRENDA BR3451
123. AMP + diphosphate = adenine + 5-phospho-alpha-D-ribose 1-diphosphate
   enzyme: xanthine phosphoribosyltransferase (EC 2.4.2.22) [Escherichia coli K-12 gpt; Bacillus subtilis subsp. subtilis str. 168 xpt]; adenine phosphoribosyltransferase (EC 2.4.2.7) [Homo sapiens APRT; Mus musculus Aprt; Saccharomyces cerevisiae S288C APT1, APT2; Escherichia coli K-12 apt; Arabidopsis thaliana APT1, APT2, APT3, APT4, APT5; Bacillus subtilis subsp. subtilis str. 168 apt]; hypoxanthine phosphoribosyltransferase (EC 2.4.2.8) [Homo sapiens HPRT1; Mus musculus Hprt1; Saccharomyces cerevisiae S288C HPT1; Escherichia coli K-12 hpt; Bacillus subtilis subsp. subtilis str. 168 hprT]
   note: natural substrates
   ids: KEGG R00190; MetaCyc ADENPRIBOSYLTRAN-RXN; SABIO-RK 80; BRENDA BR47515
124. ATP + adenylyl sulfate = ADP + 3'-phosphoadenylyl sulfate
   enzyme: adenylyl-sulfate kinase (EC 2.7.1.25) [Homo sapiens PAPSS1, PAPSS2; Mus musculus Papss1, Papss2; Saccharomyces cerevisiae S288C MET14; Escherichia coli K-12 cysC; Arabidopsis thaliana APK1, APK2, APK3, APK4; Bacillus subtilis subsp. subtilis str. 168 cysC, yisZ]
   note: natural substrates
   ids: KEGG R00509; MetaCyc ADENYLYLSULFKIN-RXN; SABIO-RK 237; BRENDA BR47764
125. ATP + 2'-deoxyadenosine = ADP + dAMP
   enzyme: adenosine kinase (EC 2.7.1.20) [Homo sapiens ADK; Mus musculus Adk; Saccharomyces cerevisiae S288C ADO1; Arabidopsis thaliana ADK1, ADK2]; thymidine kinase (EC 2.7.1.21) [Homo sapiens TK1, TK2; Mus musculus Tk1, Tk2; Escherichia coli K-12 tdk; Arabidopsis thaliana TK1A, TK1B; Bacillus subtilis subsp. subtilis str. 168 tdk]; deoxycytidine kinase (EC 2.7.1.74) [Homo sapiens DCK, TK2; Mus musculus Dck, Tk2; Bacillus subtilis subsp. subtilis str. 168 dck]; 2'-deoxyadenosine kinase (EC 2.7.1.76) [Homo sapiens DCK, DGUOK; Mus musculus Dck, Dguok; Bacillus subtilis subsp. subtilis str. 168 dck]; broad specificity nucleoside kinase (EC 2.7.1.B20); deoxyguanosine kinase (EC 2.7.1.113) [Homo sapiens DCK, DGUOK; Mus musculus Dck, Dguok; Bacillus subtilis subsp. subtilis str. 168 dgk]; deoxynucleoside kinase (EC 2.7.1.145)
   note: natural substrates
   ids: KEGG R02089; MetaCyc DEOXYADENOSINE-KINASE-RXN; SABIO-RK 279; BRENDA BR47802
126. nucleoside triphosphate + AMP = nucleoside diphosphate + ADP
   enzyme: nucleoside-triphosphate-adenylate kinase (EC 2.7.4.10) [Homo sapiens AK3; Mus musculus Ak3; Saccharomyces cerevisiae S288C ADK2]
   note: general reaction; natural substrates, nucleotide
   ids: KEGG R00333; MetaCyc 2.7.4.10-RXN; BRENDA BR47841
127. ATP + AMP = 2 ADP
   enzyme: adenosine kinase (EC 2.7.1.20) [Homo sapiens ADK; Mus musculus Adk; Saccharomyces cerevisiae S288C ADO1; Arabidopsis thaliana ADK1, ADK2]; nucleoside-triphosphate-adenylate kinase (EC 2.7.4.10) [Homo sapiens AK3; Mus musculus Ak3; Saccharomyces cerevisiae S288C ADK2]; (deoxy)adenylate kinase (EC 2.7.4.11); UMP/CMP kinase (EC 2.7.4.14) [Homo sapiens CMPK2, CMPK1; Mus musculus Cmpk2, Cmpk1; Saccharomyces cerevisiae S288C URA6; Arabidopsis thaliana UMK1, UMK2, UMK3]; adenylate kinase (EC 2.7.4.3) [Homo sapiens AK1, AK2, AK5, AK6, AK7, AK8; Mus musculus Ak1, Ak2, Ak5, Ak6, Ak7, Ak8; Saccharomyces cerevisiae S288C ADK1, FAP7; Escherichia coli K-12 adk; Arabidopsis thaliana ADK, At5g47840, ADK2, ADK1, At5g35170, At2g39270, AAK6, At3g01820; Bacillus subtilis subsp. subtilis str. 168 adk]; [5-(aminomethyl)furan-3-yl]methyl phosphate kinase (EC 2.7.4.31); nucleoside-phosphate kinase (EC 2.7.4.4) [Homo sapiens AK1, AK4, AK9; Mus musculus Ak1, Ak4, Ak9]; guanylate kinase (EC 2.7.4.8) [Homo sapiens GUK1; Mus musculus Guk1; Saccharomyces cerevisiae S288C GUK1; Escherichia coli K-12 gmk; Arabidopsis thaliana GK-1, GK-2, GK3; Bacillus subtilis subsp. subtilis str. 168 gmk]; dTMP kinase (EC 2.7.4.9) [Homo sapiens DTYMK; Mus musculus Dtymk; Saccharomyces cerevisiae S288C CDC8; Escherichia coli K-12 tmk; Arabidopsis thaliana ZEU1; Bacillus subtilis subsp. subtilis str. 168 tmk]; firefly luciferase (EC 1.13.12.7)
   note: natural substrates
   ids: KEGG R00127; MetaCyc ADENYL-KIN-RXN; SABIO-RK 82; BRENDA BR47850
128. ATP + nucleoside diphosphate = ADP + nucleoside triphosphate
   enzyme: nucleoside-diphosphate kinase (EC 2.7.4.6) [Homo sapiens CMPK2, AK1, AK4, AK5, AK7, AK8, AK9, CMPK1, NME6, NME1, NME2, NME3; Mus musculus Cmpk2, Ak1, Ak4, Ak5, Ak7, Ak8, Ak9, Cmpk1, Nme6, Nme1, Nme2, Nme3; Saccharomyces cerevisiae S288C YNK1; Escherichia coli K-12 ndk; Arabidopsis thaliana NDK1, NDPK2, NDPK3, NDK4, At1g17410; Bacillus subtilis subsp. subtilis str. 168 ndk]
   note: general reaction; natural substrates, nucleotide
   ids: KEGG R00331; MetaCyc NUCLEOSIDE-DIP-KIN-RXN; BRENDA BR47852
129. ATP + GTP = AMP + guanosine 3'-diphosphate 5'-triphosphate
   enzyme: nucleotide diphosphokinase (EC 2.7.6.4); GTP diphosphokinase (EC 2.7.6.5) [Escherichia coli K-12 relA, spoT; Arabidopsis thaliana CRSH, RSH1, RSH2, RSH3; Bacillus subtilis subsp. subtilis str. 168 relA, yjbM, ywaC]
   note: natural substrates
   ids: KEGG R00429; MetaCyc GTPPYPHOSKIN-RXN; SABIO-RK 236; BRENDA BR47857
130. ATP + sulfate = diphosphate + adenylyl sulfate
   enzyme: sulfate adenylyltransferase (EC 2.7.7.4) [Homo sapiens PAPSS1, PAPSS2; Mus musculus Papss1, Papss2; Saccharomyces cerevisiae S288C MET3; Escherichia coli K-12 cysD, cysN; Arabidopsis thaliana APS1, APS2, APS3, APS4; Bacillus subtilis subsp. subtilis str. 168 sat, yitA]
   note: natural substrates
   ids: KEGG R00529; MetaCyc SULFATE-ADENYLYLTRANS-RXN; SABIO-RK 947; BRENDA BR47884
131. ADP + ATP = phosphate + P1,P4-bis(5'-adenosyl) tetraphosphate
   enzyme: ATP adenylyltransferase (EC 2.7.7.53) [Saccharomyces cerevisiae S288C APA1, APA2]
   note: natural substrates
   ids: KEGG R00126; MetaCyc ATP-ADENYLYLTRANSFERASE-RXN; SABIO-RK 248; BRENDA BR47895
132. GTP + H2O = GDP + phosphate
   enzyme: sulfate adenylyltransferase (EC 2.7.7.4) [Homo sapiens PAPSS1, PAPSS2; Mus musculus Papss1, Papss2; Saccharomyces cerevisiae S288C MET3; Escherichia coli K-12 cysD, cysN; Arabidopsis thaliana APS1, APS2, APS3, APS4; Bacillus subtilis subsp. subtilis str. 168 sat, yitA]; acid phosphatase (EC 3.1.3.2) [Homo sapiens ACP7, ACP5, ACP1, ACP2, ACP3; Mus musculus Acp7, Acp5, Acp1, Acp2, Acp3; Saccharomyces cerevisiae S288C PHO3, PHO5, PHO11, PHO12, DIA3, LTP1; Escherichia coli K-12 aphA; Arabidopsis thaliana PAP10, PAP11, PAP12, PAP13, PAP15, PAP17, PAP18, PAP19, PAP20, PAP21, PAP22, PAP23]; 5'-nucleotidase (EC 3.1.3.5) [Homo sapiens NT5C1A, NT5C1B, NT5C3A, NT5C3B, NT5C2, NT5E, ACP3; Mus musculus Nt5c1a, Nt5c1b, Nt5c3a, Nt5c3b, Nt5c2, Nt5e, Acp3; Saccharomyces cerevisiae S288C SMN1; Escherichia coli K-12 nagD, surE, ushA, yjjG, yrfG; Bacillus subtilis subsp. subtilis str. 168 yfkN, suhB, yutF];  (EC 3.6.1); nucleoside-triphosphate phosphatase (EC 3.6.1.15) [Homo sapiens SMPDL3A, DDX20, ENTPD4, ENTPD7, NTPCR; Mus musculus Smpdl3a, Ddx20, Entpd4, Entpd7, Ntpcr; Bacillus subtilis subsp. subtilis str. 168 ygaC]; adenosinetriphosphatase (EC 3.6.1.3); apyrase (EC 3.6.1.5) [Homo sapiens ENTPD1, ENTPD2, ENTPD3, ENTPD8; Mus musculus Entpd1, Entpd2, Entpd3, Entpd8; Saccharomyces cerevisiae S288C YND1; Arabidopsis thaliana APY1, APY2, APY3, APY4, APY5, APY6, APY7]; inosine/xanthosine triphosphatase (EC 3.6.1.73) [Escherichia coli K-12 yjjX]; RNA helicase (EC 3.6.4.13) [Homo sapiens AQR, DDX19A, DDX19B, DDX10, DDX17, DDX18, DDX1, DDX20, DDX21, DDX23, DDX24, DDX25; Mus musculus Aqr, Ddx19a, Ddx10, Ddx17, Ddx18, Ddx1, Ddx20, Ddx21, Ddx24, Ddx25, Ddx27, Ddx28; Saccharomyces cerevisiae S288C SLH1, BRR2, DBP10, DBP1, DBP2, DBP3, HCA4, DBP5, DBP6, DBP7, DBP8, DBP9; Escherichia coli K-12 dbpA, deaD, hrpA, hrpB, rhlB, rhlE, srmB; Arabidopsis thaliana At2g47680, At3g62310, At1g27900, At3g26560, MEE29, At4g16680, At4g18465, At4g01020, At5g10370, FAS4, At2g35920, At1g48650; Bacillus subtilis subsp. subtilis str. 168 cshA, cshB, dbpA, yfmL]; heterotrimeric G-protein GTPase (EC 3.6.5.1); small monomeric GTPase (EC 3.6.5.2) [Homo sapiens ARF1, ARF6, ARL2, ARL3, ARL8B, CDC42, CRACR2A, RAB10, RAB12, RAB13, RAB14, RAB15; Mus musculus Arf1, Arf6, Arl2, Arl3, Arl8b, Cdc42, Cracr2a, Rab10, Rab12, Rab13, Rab14, Rab15; Saccharomyces cerevisiae S288C ARF1, CDC42, RAS1, RAS2, RHO1, RHO2, RHO3, RHO4, RHO5, RSR1; Escherichia coli K-12 ycjX; Arabidopsis thaliana ARF1, EHD1, EHD2, ARAC10, ARAC11, ARAC1, ARAC2, ARAC3, ARAC4, ARAC5, ARAC6, ARAC7]; protein-synthesizing GTPase (EC 3.6.5.3) [Homo sapiens TUFM, GTPBP1, EIF2S3B, EIF2S3, EIF5B; Mus musculus Tufm, Gtpbp1, Eif2s3x, Eif2s3y, Eif5b; Saccharomyces cerevisiae S288C TUF1, GCD11, FUN12; Escherichia coli K-12 tufA, tufB; Bacillus subtilis subsp. subtilis str. 168 tuf]; signal-recognition-particle GTPase (EC 3.6.5.4) [Homo sapiens SRP54; Mus musculus Srp54; Saccharomyces cerevisiae S288C SRP54; Escherichia coli K-12 ftsY, ffh; Arabidopsis thaliana SRP-54A, SRP-54B, SRP-54C, FFC; Bacillus subtilis subsp. subtilis str. 168 ftsY, ffh]; dynamin GTPase (EC 3.6.5.5) [Homo sapiens DNM1L, DNM1, DNM2, DNM3, OPA1; Mus musculus Dnm1l, Dnm1, Dnm2, Dnm3, Opa1; Saccharomyces cerevisiae S288C DNM1, MGM1; Arabidopsis thaliana ARC5, DRP2A, DRP2B]; tubulin GTPase (EC 3.6.5.6); P-type H+-exporting transporter (EC 7.1.2.1) [Saccharomyces cerevisiae S288C PMA1, PMA2; Arabidopsis thaliana AHA10, AHA11, AHA1, AHA2, AHA3, AHA4, AHA5, AHA6, AHA7, AHA8, AHA9]; H+-transporting two-sector ATPase (EC 7.1.2.2) [Homo sapiens ATP5F1B, ATP6V1A; Mus musculus Atp5f1b, Atp6v1a; Saccharomyces cerevisiae S288C ATP2, VMA1; Escherichia coli K-12 atpA, atpD, fliI; Arabidopsis thaliana atpA, At5g08670, At5g08690, At5g08680, atpB, VHA-A, YMF19; Bacillus subtilis subsp. subtilis str. 168 atpA, atpD, fliI]; tRNAMet cytidine acetyltransferase (EC 2.3.1.193) [Escherichia coli K-12 tmcA]
   note: also hydrolyzing GDP (ec 3.6.1.5, see R00328)   signalling (ec 3.6.5.1)   cell-regulating (ec 3.6.5.2)   mRNA-translation-assisting (ec 3.6.5.3)   protein-synthesis-assisting (ec 3.6.5.4)   vesicle-releasing (ec 3.6.5.5)   microtubule-releasing (ec 3.6.5.6); natural substrates
   ids: KEGG R00335; MetaCyc RXN0-5462; SABIO-RK 816; BRENDA BR47963
133. ATP + dAMP = ADP + dADP
   enzyme: nucleoside-triphosphate-adenylate kinase (EC 2.7.4.10) [Homo sapiens AK3; Mus musculus Ak3; Saccharomyces cerevisiae S288C ADK2]; (deoxy)adenylate kinase (EC 2.7.4.11); (deoxy)nucleoside-phosphate kinase (EC 2.7.4.13); adenylate kinase (EC 2.7.4.3) [Homo sapiens AK1, AK2, AK5, AK6, AK7, AK8; Mus musculus Ak1, Ak2, Ak5, Ak6, Ak7, Ak8; Saccharomyces cerevisiae S288C ADK1, FAP7; Escherichia coli K-12 adk; Arabidopsis thaliana ADK, At5g47840, ADK2, ADK1, At5g35170, At2g39270, AAK6, At3g01820; Bacillus subtilis subsp. subtilis str. 168 adk]; nucleoside-phosphate kinase (EC 2.7.4.4) [Homo sapiens AK1, AK4, AK9; Mus musculus Ak1, Ak4, Ak9]
   note: natural substrates
   ids: KEGG R01547; MetaCyc DEOXYADENYLATE-KINASE-RXN; SABIO-RK 314; BRENDA BR48070
134. P1,P4-bis(5'-adenosyl)tetraphosphate + H2O = ATP + AMP
   enzyme: bis(5'-nucleosyl)-tetraphosphatase (asymmetrical) (EC 3.6.1.17) [Homo sapiens NUDT2; Mus musculus Nudt2; Arabidopsis thaliana NUDT25; Bacillus subtilis subsp. subtilis str. 168 prpE]; bis(5'-adenosyl)-triphosphatase (EC 3.6.1.29) [Homo sapiens ENPP4, FHIT; Mus musculus Enpp4, Fhit; Saccharomyces cerevisiae S288C HNT2; Arabidopsis thaliana FHIT]; 8-oxo-dGTP diphosphatase (EC 3.6.1.55) [Escherichia coli K-12 mutT; Arabidopsis thaliana NUDT1; Bacillus subtilis subsp. subtilis str. 168 mutT, ytkD]; diadenosine hexaphosphate hydrolase (ATP-forming) (EC 3.6.1.61) [Homo sapiens NUDT3, NUDT4; Mus musculus Nudt3, Nudt4]; adenosine-5'-diphospho-5'-[DNA] diphosphatase (EC 3.6.1.71) [Homo sapiens APTX; Mus musculus Aptx; Saccharomyces cerevisiae S288C HNT3]; nucleotide diphosphatase (EC 3.6.1.9) [Homo sapiens ASMTL, ENPP1, ENPP3, NUDT15; Mus musculus Enpp1, Enpp3, Nudt15; Saccharomyces cerevisiae S288C NPP1, NPP2, YOR111W; Escherichia coli K-12 yhdE, nudI; Bacillus subtilis subsp. subtilis str. 168 maf]; glycine-tRNA ligase (EC 6.1.1.14) [Homo sapiens GARS1; Mus musculus Gars1; Saccharomyces cerevisiae S288C GRS2, GRS1; Escherichia coli K-12 glyQ, glyS; Arabidopsis thaliana At1g29870, At1g29880, EDD1; Bacillus subtilis subsp. subtilis str. 168 glyQ, glyS]; phosphodiesterase I (EC 3.1.4.1) [Homo sapiens ENPP1, ENPP3, FAN1; Mus musculus Enpp1, Enpp3, Fan1; Saccharomyces cerevisiae S288C NPP1, NPP2; Arabidopsis thaliana FAN1]
   note: natural substrates
   ids: KEGG R00184; MetaCyc RXN-12820; SABIO-RK 251; BRENDA BR49926
135. 2'-deoxyadenosine + H2O = 2'-deoxyinosine + NH3
   enzyme: adenosine-phosphate deaminase (EC 3.5.4.17); ATP deaminase (EC 3.5.4.18); adenosine deaminase (EC 3.5.4.4) [Homo sapiens ADA2, ADA, LACC1; Mus musculus Ada, Lacc1; Escherichia coli K-12 add, pgeF]
   note: natural substrates
   ids: KEGG R02556; MetaCyc ADDALT-RXN; SABIO-RK 281; BRENDA BS141041
136. GTP + H2O = GMP + diphosphate
   enzyme: 8-oxo-dGTP diphosphatase (EC 3.6.1.55) [Escherichia coli K-12 mutT; Arabidopsis thaliana NUDT1; Bacillus subtilis subsp. subtilis str. 168 mutT, ytkD]; 2-hydroxy-dATP diphosphatase (EC 3.6.1.56) [Homo sapiens NUDT1; Mus musculus Nudt1; Saccharomyces cerevisiae S288C PCD1]; (d)CTP diphosphatase (EC 3.6.1.65) [Escherichia coli K-12 nudG]; ATP diphosphatase (EC 3.6.1.8) [Escherichia coli K-12 mazG]; nucleotide diphosphatase (EC 3.6.1.9) [Homo sapiens ASMTL, ENPP1, ENPP3, NUDT15; Mus musculus Enpp1, Enpp3, Nudt15; Saccharomyces cerevisiae S288C NPP1, NPP2, YOR111W; Escherichia coli K-12 yhdE, nudI; Bacillus subtilis subsp. subtilis str. 168 maf]; GTP cyclohydrolase II (EC 3.5.4.25) [Saccharomyces cerevisiae S288C RIB1; Escherichia coli K-12 ribA; Arabidopsis thaliana RIBA1, RIBA3; Bacillus subtilis subsp. subtilis str. 168 ribBA]
   note: natural substrates
   ids: KEGG R00426; MetaCyc RXN-14140; SABIO-RK 301; BRENDA BS141252
137. GTP + ADP = GDP + ATP
   enzyme: nucleoside-diphosphate kinase (EC 2.7.4.6) [Homo sapiens CMPK2, AK1, AK4, AK5, AK7, AK8, AK9, CMPK1, NME6, NME1, NME2, NME3; Mus musculus Cmpk2, Ak1, Ak4, Ak5, Ak7, Ak8, Ak9, Cmpk1, Nme6, Nme1, Nme2, Nme3; Saccharomyces cerevisiae S288C YNK1; Escherichia coli K-12 ndk; Arabidopsis thaliana NDK1, NDPK2, NDPK3, NDK4, At1g17410; Bacillus subtilis subsp. subtilis str. 168 ndk]; guanylate kinase (EC 2.7.4.8) [Homo sapiens GUK1; Mus musculus Guk1; Saccharomyces cerevisiae S288C GUK1; Escherichia coli K-12 gmk; Arabidopsis thaliana GK-1, GK-2, GK3; Bacillus subtilis subsp. subtilis str. 168 gmk]
   note: natural substrates
   ids: KEGG R00330; MetaCyc GDPKIN-RXN; SABIO-RK 138; BRENDA BS358258
138. dAMP + H2O = 2'-deoxyadenosine + phosphate
   enzyme: acid phosphatase (EC 3.1.3.2) [Homo sapiens ACP7, ACP5, ACP1, ACP2, ACP3; Mus musculus Acp7, Acp5, Acp1, Acp2, Acp3; Saccharomyces cerevisiae S288C PHO3, PHO5, PHO11, PHO12, DIA3, LTP1; Escherichia coli K-12 aphA; Arabidopsis thaliana PAP10, PAP11, PAP12, PAP13, PAP15, PAP17, PAP18, PAP19, PAP20, PAP21, PAP22, PAP23]; nucleotidase (EC 3.1.3.31); 5'-nucleotidase (EC 3.1.3.5) [Homo sapiens NT5C1A, NT5C1B, NT5C3A, NT5C3B, NT5C2, NT5E, ACP3; Mus musculus Nt5c1a, Nt5c1b, Nt5c3a, Nt5c3b, Nt5c2, Nt5e, Acp3; Saccharomyces cerevisiae S288C SMN1; Escherichia coli K-12 nagD, surE, ushA, yjjG, yrfG; Bacillus subtilis subsp. subtilis str. 168 yfkN, suhB, yutF]; 5'-deoxynucleotidase (EC 3.1.3.89) [Homo sapiens NT5C1A, NT5E, HDDC2; Mus musculus Nt5c1a, Nt5e, Hddc2; Saccharomyces cerevisiae S288C YBR242W, YGK1; Escherichia coli K-12 yfbR]
   note: natural substrates
   ids: KEGG R02088; MetaCyc RXN-14161; SABIO-RK 282; BRENDA BS391800
139. Adenylyl sulfate + ATP <=> Sulfate + P1,P4-Bis(5'-adenosyl)tetraphosphate
   enzyme: ATP adenylyltransferase (EC 2.7.7.53) [Saccharomyces cerevisiae S288C APA1, APA2]
   note: natural substrates
   ids: KEGG R01618
Gene names in square brackets are Swiss-Prot proteins with that EC number.

Pathway: Purine metabolism (KEGG pathway; reactions matched in BKMS-react)